MNXR159170: Metabolism (Formation/Degradation) of LeuProArg

Reaction: L-leucine (MNXM1106761) + L-proline (MNXM114) + L-arginine (MNXM739527) = Leucyl-Prolyl-Arginine (MNXM744768) + 2 H2O (WATER)
Mass and charge balanced.

The same reaction in each source database:
- BiGG LEUPROARGr (Metabolism (Formation/Degradation) of LeuProArg): L-Arginine + L-Leucine + L-Proline = 2 H2O H2O + Leucyl-Prolyl-Arginine
